Relations between molecules in a Homo sapiens pathway from PathBank.
The pairs below are inferred automatically from reactions and complexes. Any citations are for those, not for the pair itself.

Each of ABCC8, KCND2, KCNE2, KCNH2, KCNIP2 catalyses a step that precedes the step catalysed by ATP1A1, ATP1A2, ATP1A3, ATP1A4, ATP1B1, ATP1B2, ATP1B3, FXYD2 [PMID 2430951, 2477373, 2559024, 2838329, 8798450, 8918259 and 64 more].
ALG10B catalyses a step that precedes the step catalysed by ATP1A1, ATP1A2, ATP1A3, ATP1A4, ATP1B1, ATP1B2, ATP1B3, FXYD2.
Each of ATP1A1, ATP1A2, ATP1A3, ATP1A4, ATP1B1, ATP1B2, ATP1B3, FXYD2 catalyses a step that precedes the step catalysed by CHRNA4, CHRNB2, SCN10A, SCN1B, SCN5A [PMID 1309946, 1325650, 2430951, 2477373, 2559024, 2838329 and 51 more]; SNTA1, SNTB1, SNTB2.
Each of CHRNA4, CHRNB2 catalyses a step that precedes the step catalysed by ATP1A1, ATP1A2, ATP1A3, ATP1A4, ATP1B1, ATP1B2, ATP1B3, FXYD2 [PMID 1309946, 1325650, 2430951, 2477373, 2559024, 2838329 and 51 more].
Each of ABCC8, KCND2, KCNE2, KCNH2, KCNIP2 controls transport of the chemical potassium(1+) [PMID 9023774, 9230439, 9452476, 9831708, 10025409, 10219239 and 51 more].
ALG10B controls transport of the chemical potassium(1+).
Each of CACNA1A, CACNB1, GRIN1, GRIN2A, ORAI1 controls transport of the chemical calcium(2+) [PMID 1309948, 2457808, 2844759, 5961668, 6218823, 8107964 and 49 more].
Each of CACNA1C, CACNA2D2 controls transport of the chemical calcium(2+) [PMID 1309948, 2457808, 2844759, 5961668, 6218823, 7641683 and 63 more].
Each of CACNA1G, CACNA1H, GRIN3A, KCNQ2, KCNQ3, KCNQ4, KCNQ5 controls transport of the chemical calcium(2+).
Each of CHRNA4, CHRNB2 controls transport of the chemical sodium(1+) [PMID 1309946, 1325650, 7720699, 8626462, 8987816, 9037075 and 38 more]; potassium(1+); calcium(2+) [PMID 1309948, 2457808, 2844759, 5961668, 6218823, 8107964 and 49 more].
Each of SCN10A, SCN1B, SCN5A controls transport of the chemical sodium(1+) [PMID 1309946, 1325650, 7720699, 8626462, 8987816, 9037075 and 38 more].
Each of SNTA1, SNTB1, SNTB2 controls transport of the chemical sodium(1+).
Found in complexes with one another: ATP1A1, ATP1A2, ATP1A3, ATP1A4, ATP1B1, ATP1B2, ATP1B3, FXYD2 [PMID 14681455, 18075585, 19542013, 21228272, 25772291, 35803952 and 1 more].
Found in complexes with one another: CACNA1A, CACNA2D2, CACNB1.
Found in complexes with one another: GRIN1, GRIN2A, GRIN3A [PMID 14681455, 18184566, 19793963, 22246434, 24386575, 25556790 and 1 more].
Found in complexes with one another: CHRNA4, CHRNB2 [PMID 12202488].
Found in complexes with one another: KCND2, KCNIP2 [PMID 11747815, 14681455].
Found in complexes with one another: SCN10A, SCN1B.

Genes (36): ABCC8, ALG10B, ATP1A1, ATP1A2, ATP1A3, ATP1A4, ATP1B1, ATP1B2, ATP1B3, CACNA1A, CACNA1C, CACNA1G, CACNA1H, CACNA2D2, CACNB1, CHRNA4, CHRNB2, FXYD2, GRIN1, GRIN2A, GRIN3A, KCND2, KCNE2, KCNH2, KCNIP2, KCNQ2, KCNQ3, KCNQ4, KCNQ5, ORAI1, SCN10A, SCN1B, SCN5A, SNTA1, SNTB1, SNTB2
Small molecules (3): calcium(2+); potassium(1+); sodium(1+)

Pathway: 3-Methylthiofentanyl Action Pathway